Target: ZNF536
Organism: Homo sapiens
Identifier: O15090
Protein name: Zinc finger protein 536

Regulation collected from pathway and interaction resources:
1. AR (Androgen receptor) regulates transcription of ZNF536 [HTRIdb; PMID 20610535]
2. E2F4 (Transcription factor E2F4) regulates transcription of ZNF536 [HTRIdb; PMID 17531812]

Intercellular roles and location: intracellular, transmembrane